Kinase: Epha3 (Eph receptor A3)
Organism: Mus musculus
Source: PhosphoSitePlus kinase-substrate dataset
Notation: residue and position, then seven residues on each side, with modifiable residues in lower case

Substrates (1):
- Epha3 (Eph receptor A3): Y596 KLPGLRTyVDPHTyE in EphA2_TM (in vitro); Y602 TyVDPHTyEDPTQAV in EphA2_TM (in vitro); Y779 EDDPEAAyttRGGKI in PK_Tyr_Ser-Thr (in vitro)
